MNXR159014: Acid catalyzed rearrangement of 6-beta-hydroxy-lovastatin-acid form

Reaction: 6'-beta-hydroxy-lovastatin-acid form = 3'-hydroxy-iso-delta-4',5'-hydroxy acid form of lovastatin
Mass and charge balanced.
Compounds:
- 6'-beta-hydroxy-lovastatin-acid form (MNXM744464; biggM:6hlvstacid), C24H38O7, charge 0, SMILES CCC(C)C(=O)OC1CC(C)(O)C=C2C=CC(C)C(CCC(O)CC(O)CC(=O)O)C21
- 3'-hydroxy-iso-delta-4',5'-hydroxy acid form of lovastatin (MNXM744762; biggM:isolvstacid), C24H38O7, charge 0, SMILES CCC(C)C(=O)OC1CC(C)=CC2=CC(O)C(C)C(CCC(O)CC(O)CC(=O)O)C21

The same reaction in each source database:
- BiGG ISOLVSTAChep (Acid catalyzed rearrangement of 6-beta-hydroxy-lovastatin-acid form): 3'-hydroxy-iso-delta-4',5'-hydroxy acid form of lovastatin = 6'-beta-hydroxy-lovastatin-acid form
- VMH ISOLVSTAChep: 6-beta-hydroxy-lovastatin-acid form => 3-hydroxy-iso-delta-4,5-hydroxy acid form of lovastatin
